Contraction in ASM
Roles of airway smooth muscle dysfunction in chronic obstructive pulmonary disease. Furong Yan, et al. J Transl Med. 2018;16:262. PMC6158847, F2

Mechanisms of contraction in ASM. Many regulatory mechanisms in ASM to control the contraction and relaxation are well recognized. The ectoenzyme CD38 could produce the second messenger cyclic ADP ribose (cADPR), which causes Ca2+ release through ryanodine receptor (RyR) channels from sarcoplasmic reticulum (SR). The G-protein coupled receptor (GPCR)-based pathway activates phospholipase C (PLC) and breaks up phosphatidyl diphosphate inositol 2 (PIP2) into inositol trisphosphate (IP3) and diacylglycerol (DAG). Intracellular Ca2+ binds to intracellular calmodulin (CAM) to alter the phosphorylation status of myosin light chain (MLC) and regulates ASM function. Depletion of Ca2+ in SR calcium stores induces Ca2+ influx through store-operated Ca2+ channel (SOCC). There are other mechanisms that take part in regulating the intracellular ion concentration of ASM and finally affect the contraction and relaxation of them
